GSTA4 (Homo sapiens): relations recorded in KEGG
Pathway Commons derived these pairs by rule from the database's reactions. Any PMIDs belong to those reactions, and may not test the pair.

GSTA4 catalyses a step that follows the step catalysed by GLO1; HAGH.
GSTA4 catalyses a step that precedes the step catalysed by GLO1.